lauroylcarnitine
Rattus norvegicus, Comparative Toxicogenomics Database, MeSH C091947

Effects on cell and tissue processes:
- [Cisplatin affects carnitine metabolic process] which results in decreased abundance of lauroylcarnitine, in Serum (PMID 39182635)
- [colistinmethanesulfonic acid affects carnitine metabolic process] which results in decreased abundance of lauroylcarnitine, in Kidney (PMID 35189178)
- [Sodium Fluoride affects metabolic process] which results in decreased abundance of lauroylcarnitine, in Serum (PMID 34089294)
